HFE (hemochromatosis)
Signalling relations curated in SPIKE. Organism: Homo sapiens.

- Interacts with: B2M (Y2H) [PMID 17145710]